MNXR203340: glycosylceramidase

Reaction: D-glucose + a flavonol = a flavonol 3-O-beta-D-glucoside + H2O
Mass and charge balanced.
EC numbers: 3.2.1.62 (glycosylceramidase)

The same reaction in each source database:
- Rhea 81339: a flavonol 3-O-beta-D-glucoside + H2O = a flavonol + D-glucose
